MNXR170466: reaction in the MetaNetX namespace

Reaction: tetradecanoyl-CoA + 9-cis-retinol = CoA + 9-cis-retinyl tetradecanoate
Mass and charge balanced.
Compounds:
- tetradecanoyl-CoA (MNXM1104283; chebi:57385), C35H58N7O17P3S, charge -4, SMILES CCCCCCCCCCCCCC(=O)SCCNC(=O)CCNC(=O)[C@H](O)C(C)(C)COP(=O)([O-])OP(=O)([O-])OC[C@H]1O[C@@H](N2C=NC3=C2N=CN=C3N)[C@H](O)[C@@H]1OP(=O)([O-])[O-]
- 9-cis-retinol (MNXM1363775; chebi:78272), C20H30O, charge 0, SMILES CC1=C(/C=C/C(C)=C\C=C\C(C)=C\CO)C(C)(C)CCC1
- CoA (MNXM727276; chebi:57287), C21H32N7O16P3S, charge -4, SMILES CC(C)(COP(=O)([O-])OP(=O)([O-])OC[C@H]1O[C@@H](N2C=NC3=C2N=CN=C3N)[C@H](O)[C@@H]1OP(=O)([O-])[O-])[C@@H](O)C(=O)NCCC(=O)NCCS
- 9-cis-retinyl tetradecanoate (MNXM745580; chebi:138691), C34H56O2, charge 0, SMILES CCCCCCCCCCCCCC(=O)OC/C=C(C)/C=C/C=C(C)\C=C\C1=C(C)CCCC1(C)C

The same reaction in each source database:
- Rhea 55276: 9-cis-retinol + tetradecanoyl-CoA = 9-cis-retinyl tetradecanoate + CoA
